Intracellular signalling pathways activated by leptin
Intracellular signalling pathways activated by leptin. Gema Frühbeck. Biochem J. 2006 Jan 1;393(Pt 1):7-20. PMC1383660, F6

Stimulation of the PI3K pathway by leptin (L) represents a key cascade to exert several different effects of the hormone at multiple sites. For more detailed information, see the text. C/EBP, CCAAT/enhancer-binding protein; eNOS, endothelial nitric oxide synthase; GSK3, glycogen synthase kinase 3.

Text mining of the figure suggests these Homo sapiens genes: RHOA, PDE3B, STAT3, CEBPA, NPY
